Compound: Etacelasil
KEGG compound C19131
Also called: Alsol

Properties
- Formula: C11H25ClO6Si
- Exact mass: 316.1109
- Mol weight: 316.85

Classification
- Pesticides > Obsolete pesticides > Plant growth regulators > Others

Cross-references
- CAS: 37894-46-5
- PubChem: 124489803
